MNXR112434: pregnenolone,NADPH:oxygen oxidoreductase (7alpha-hydroxylating)

Reaction: 7alpha-hydroxypregnenolone + NADP(+) + H2O = H(+) + pregnenolone + O2 + NADPH
Mass and charge balanced.
Compounds:
- 7alpha-hydroxypregnenolone (MNXM10439; chebi:81467), C21H32O3, charge 0, SMILES CC(=O)[C@H]1CC[C@H]2[C@@H]3[C@H](O)C=C4C[C@@H](O)CC[C@]4(C)[C@H]3CC[C@]12C
- NADP(+) (MNXM5; chebi:58349), C21H25N7O17P3, charge -3, SMILES NC(=O)C1=CC=C[N+]([C@@H]2O[C@H](COP(=O)([O-])OP(=O)([O-])OC[C@H]3O[C@@H](N4C=NC5=C4N=CN=C5N)[C@H](OP(=O)([O-])[O-])[C@@H]3O)[C@@H](O)[C@H]2O)=C1
- H2O (WATER; mnx:WATER), H2O, charge 0, SMILES [H]O[H]
- H(+) (MNXM1; mnx:PROTON), H, charge 1, SMILES [H+]
- pregnenolone (MNXM735193; chebi:16581), C21H32O2, charge 0, SMILES CC(=O)[C@H]1CC[C@H]2[C@@H]3CC=C4C[C@@H](O)CC[C@]4(C)[C@H]3CC[C@]12C
- O2 (MNXM735438; chebi:15379), O2, charge 0, SMILES O=O
- NADPH (MNXM738702; chebi:57783), C21H26N7O17P3, charge -4, SMILES NC(=O)C1=CN([C@@H]2O[C@H](COP(=O)([O-])OP(=O)([O-])OC[C@H]3O[C@@H](N4C=NC5=C4N=CN=C5N)[C@H](OP(=O)([O-])[O-])[C@@H]3O)[C@@H](O)[C@H]2O)C=CC1
EC numbers: 1.14.13.100 (Transferred entry: 1.14.14.29); 1.14.14.29 (25/26-hydroxycholesterol 7alpha-hydroxylase)

The same reaction in each source database:
- KEGG R08943 (pregnenolone,NADPH:oxygen oxidoreductase (7alpha-hydroxylating)): Pregnenolone + NADPH + H+ + Oxygen <=> 7alpha-Hydroxypregnenolone + NADP+ + H2O
- ModelSEED rxn14164 (pregnenolone,NADPH:oxygen oxidoreductase (7alpha-hydroxylating); R08943): NADPH + O2 + H+ + Pregnenolone = H2O + NADP + 7alpha-Hydroxypregnenolone
- VMH HMR_1943: O2 + h + Nicotinamide adenine dinucleotide phosphate - reduced + pregnenolone => Water + Nicotinamide adenine dinucleotide phosphate + 3Beta,7Alpha-Dihydroxy-5-Pregnen-20-One
